Organism: Mus musculus
EC: 2.7.11.1
Specific function: Serine/threonine-protein kinase involved in energy homeostasis and protein translation. Phosphorylates EEF1A1, GYS1, PDX1 and RPS6. Probably plays a role under changing environmental conditions (oxygen, glucose, nutrition), rather than under standard conditions. Acts as a sensor involved in energy homeostasis: regulates glycogen synthase synthesis by mediating phosphorylation of GYS1, leading to GYS1 inactivation. May be involved in glucose-stimulated insulin production in pancreas and regulation of glucagon secretion by glucose in alpha cells; however such data require additional evidences. May play a role in regulation of protein translation by phosphorylating EEF1A1, leading to increase translation efficiency. May also participate in respiratory regulation.
Domains: Pkinase (PF00069), PAS_9 (PF13426)

Associated metabolites
Glucagon

Gene Ontology
Biological process: regulation of respiratory gaseous exchange; energy homeostasis; protein autophosphorylation; protein phosphorylation; negative regulation of glycogen biosynthetic process; regulation of glucagon secretion; intracellular signal transduction
Cellular component: nucleus; cytoplasm; cytosol
Molecular function: ATP binding; phosphatidylinositol binding; protein serine kinase activity; protein serine/threonine kinase activity; protein threonine kinase activity

References
PMID 16141072, PMID 21183079, PMID 19468303, PMID 14621295, PMID 11688972, PMID 12972598, PMID 15148392, PMID 17192472, PMID 17878307, PMID 18509100, PMID 21181396

Protein: PAS domain-containing serine/threonine-protein kinase (gene PASK, UniProt Q8CEE6, HMDBP13576); also called PAS-kinase, PASKIN